# POU5F1-SOX2 complex

Organism: Homo sapiens
Source: CORUM
Cell line: in vitro
Purification: electrophoretic mobility shift assay
Reference: PMID 12923055

The authors analyzed the interaction of the two transcription factors Oct4 with Sox2 on the DNA enhancers of FGF4 (fibroblast growth factor 4) and UTF1 (undifferentiated transcription factor 1). The structural models revealed that the FGF4 and the UTF1 enhancers mediate the assembly of distinct POU/HMG-domain complexes, leading to different quaternary arrangements by swapping protein-protein interaction surfaces of Sox2.

Subunits (2):
- POU5F1 (POU class 5 homeobox 1): POU domain, class 5, transcription factor 1
- SOX2 (SRY-box transcription factor 2): Transcription factor SOX-2

Synonyms: OCT4-SOX2 DNA-protein complex
Functions: DNA binding; nucleus; regulation of DNA-templated transcription; embryo development ending in birth or egg hatching; regulation of RNA biosynthetic process
